Sodium
Bos taurus, Comparative Toxicogenomics Database, MeSH D012964

Interactions in context:
- Sodium binds to and promotes the reaction [[PROC protein results in increased metabolism of 4-methylumbelliferylguanidinobenzoate] which results in increased abundance of 7-hydroxy-3-methylcoumarin] (PMID 3793723)
- [Lithium Chloride results in increased expression of SCN9A protein] which results in increased uptake of Sodium (PMID 19486905)

Effects on cell and tissue processes:
- Sodium results in increased phosphate ion transmembrane transport, in Cartilage, Articular, Chondrocytes, Cells, Cultured (PMID 17595520)
